# SLC38A2
Organism: Homo sapiens
Identifier: Q96QD8
Protein name: Sodium-coupled neutral amino acid symporter 2

Regulation collected from pathway and interaction resources:
TP53 (Cellular tumor antigen p53) inhibits SLC38A2 [SPIKE; PMID 18431400]
ATF4 (Cyclic AMP-dependent transcription factor ATF-4) induces transcription of SLC38A2 [ExTRI, NTNU.Curated, ReMap, DoRothEA confidence D; PMID 18697751, 19240036]
ESR1 (Estrogen receptor) induces transcription of SLC38A2 [ExTRI, HTRIdb, NTNU.Curated, PAZAR, DoRothEA confidence D; PMID 25056967, 18414489]
AR (Androgen receptor) regulates transcription of SLC38A2 [HTRIdb; PMID 20610535]
DDIT3 (DNA damage-inducible transcript 3 protein) induces transcription of SLC38A2 [HTRI, HTRIdb, DoRothEA confidence D; PMID 18940792]
DDIT3 (DDIT3 upstream open reading frame protein) induces transcription of SLC38A2 [HTRI, HTRIdb, DoRothEA confidence D; PMID 18940792]
FOXA1 (Hepatocyte nuclear factor 3-alpha) regulates transcription of SLC38A2 [HOCOMOCO, JASPAR, PAZAR, DoRothEA confidence C; PMID 21572391]
FOXP3 (Forkhead box protein P3) regulates transcription of SLC38A2 [HTRIdb; PMID 20554955]
Binding partners, no direction known: STX11 [HPRD, SPIKE; PMID 16169070]

Intercellular roles and location: cell surface, intracellular, plasma membrane, receptor, transmembrane, transporter
NetPath pathways: Epidermal growth factor receptor (EGFR)